PHE-tRNAs (cpd27782) in ModelSEED biochemistry

formula C28H35N11O21P3R, charge -2; SMILES *OP(=O)(O)OC[C@H]1O[C@@H](n2ccc(N)nc2=O)[C@H](O)[C@@H]1OP(=O)([O-])OC[C@H]1O[C@@H](n2ccc(N)nc2=O)[C@H](O)[C@@H]1OP(=O)([O-])OC[C@H]1O[C@@H](n2cnc3c(N)ncnc32)[C@H](O)[C@@H]1O

Synonyms: a tRNAPhe

MetaCyc PHE-tRNAs

Formed in:
- H+ + Charged-PHE-tRNAs + Charged-TYR-tRNAs <=> PHE-tRNAs + TYR-tRNAs + cyclo(L-phenylalanyl-L-tyrosyl) (rxn40515, EC 2.3.2.21)
- H+ + Charged-LEU-tRNAs + Charged-PHE-tRNAs <=> LEU-tRNAs + PHE-tRNAs + Cyclo(L-leucyl-L-phenylalanyl) (rxn42100, EC 2.3.2.20)
- H+ + Charged-PHE-tRNAs + Protein-N-terminal-L-Arginine <=> PHE-tRNAs + L-phenylalanyl-L-arginyl-Protein (rxn42859)
- H+ + Charged-PHE-tRNAs + Protein-N-terminal-L-Lysine <=> PHE-tRNAs + L-phenylalanyl-L-lysyl-Protein (rxn44917)
Consumed in:
- ATP + L-Phenylalanine + PHE-tRNAs <=> PPi + AMP + 2 H+ + Charged-PHE-tRNAs (rxn20537, EC 6.1.1.20)
- ATP + L-Phenylalanine + PHE-tRNAs <=> PPi + AMP (rxn47831, EC 6.1.1.20)